NiaR regulon
Anoxybacillus flavithermus WK1, RegPrecise 3

Biological process: NAD biosynthesis
Effector: Niacin
Regulator family: NiaR
Regulator locus tag: Aflv_0701
Regulog: NiaR - Bacillales
Regulator type: Transcription factor
Regulation mode: repressor
Size: 5 genes in 2 operons
Method: comparative genomics reconstruction; positions are relative to the first gene's start codon

Regulated operons:
- nifS-niaR. Sites: TCATACTGTCTTGACACCTATA at -41 (score 5.5); GACACCTATATTGACATATATT at -29 (score 4.4). Genes: nifS (Aflv_0702): Cysteine desulfurase (EC 2.8.1.7); niaR (Aflv_0701): NAD biosynthesis transcription regulator, HTH_11 family.
- nadB-nadC-nadA. Sites: AATATATGTCAATATAGGTGTC at -49 (score 4.4); TATAGGTGTCAAGACAGTATGA at -37 (score 5.5). Genes: nadB (Aflv_0703): L-aspartate oxidase (EC 1.4.3.16); nadC (Aflv_0704): Probable nicotinate-nucleotide pyrophosphorylase [carboxylating] (EC 2.4.2.19); nadA (Aflv_0705): Quinolinate synthetase (EC 4.1.99.-).
